Cell Envelope Biosynthesis in Shewanella oneidensis MR-1
Subsystem of OptFlux repository model iSO783, a genome-scale metabolic model of Shewanella oneidensis MR-1. It holds 68 reactions and 54 genes.

- 2 D Alanine + ATP ⇌ ADP + D Alanyl D alanine + H + Phosphate in the cytosol. D alanine D alanine ligase reversible (EC 6.3.2.4), encoded by SO2217.
- D Alanyl D alanine + ATP + UDP N acetylmuramoyl L alanyl D gamma glutamyl meso 2 6 diaminopimelate → ADP + H + Phosphate + UDP N acetylmuramoyl L alanyl D glutamyl meso 2 6 diaminopimeloyl D alanyl D alanine in the cytosol. UDP N acetylmuramoyl L alanyl D glutamyl meso 2 6 diaminopimeloyl D alanyl D alanine synthetase (EC 6.3.2.15), encoded by SO4223.
- Undecaprenyl phosphate + UDP N acetylmuramoyl L alanyl D glutamyl meso 2 6 diaminopimeloyl D alanyl D alanine → Undecaprenyl diphospho N acetylmuramoyl L alanyl D glutamyl meso 2 6 diaminopimeloyl D alanyl D alanine + UMP in the cytosol. phospho N acetylmuramoyl pentapeptide transferase meso 2 6 diaminopimelate (EC 2.7.8.13), encoded by SO4222.
- UDP N acetyl D glucosamine + Undecaprenyl diphospho N acetylmuramoyl L alanyl D glutamyl meso 2 6 diaminopimeloyl D alanyl D alanine → H + Undecaprenyl diphospho N acetylmuramoyl N acetylglucosamine L alanyl D glutamyl meso 2 6 diaminopimeloyl D alanyl D alanine + UDP in the cytosol. UDP N acetylglucosamine N acetylmuramyl pentapeptide pyrophosphoryl undecaprenol N acetylglucosamine transferase (EC 2.4.1.227), encoded by SO4219.
- Undecaprenyl diphospho N acetylmuramoyl N acetylglucosamine L alanyl D glutamyl meso 2 6 diaminopimeloyl D alanyl D alanine [cytosol] → Undecaprenyl diphosphate [cytosol] + H [extra_organism] + Peptidoglycan subunit of Escherichia coli [extra_organism]. Peptidoglycan subunit synthesis, no gene assigned.
- Peptidoglycan subunit of Escherichia coli → D Alanine + Peptidoglycan subunit crosslinked in the extra_organism. Peptidoglyan subunit crosslinking reaction, no gene assigned.
- H2O + Undecaprenyl diphosphate → H + Phosphate + Undecaprenyl phosphate in the cytosol. undecaprenyl diphosphatase (EC 3.6.1.27), encoded by SO1293 or SO4274.
- Acetyl CoA + D Glucosamine 1 phosphate → N Acetyl D glucosamine 1 phosphate + CoA + H in the cytosol. glucosamine 1 phosphate N acetyltransferase (EC 2.3.1.157), encoded by SO4745.
- N Acetyl D glucosamine 1 phosphate + H + UTP → Diphosphate + UDP N acetyl D glucosamine in the cytosol. UDP N acetylglucosamine diphosphorylase (EC 2.7.7.23), encoded by SO4745.
- UDP N acetyl D glucosamine → UDP N acetyl D galactosamine in the cytosol. UDP N acetylglucosamine 4 epimerase (EC 5.1.3.7), encoded by SO3189.
- ADP D glycero D manno heptose + ATP + Kdo8N lipid A + UDP N acetyl D galactosamine + 3 UDPgalactose → 2 ADP + 6 H + lps S oneidensis MR 1 + 3 UDP + UMP in the cytosol. LPS synthesis, encoded by SO4677.
- H2O + 2 NAD+ + UDP N acetyl D galactosamine → 3 H + 2 Nicotinamide adenine dinucleotide reduced + UDP N acetyl D galactosaminuronic acid in the cytosol. UDP N acetyl D galactosamine dehydrogenase, encoded by SO3190.
- 3R 3 Hydroxytetradecanoyl acyl carrier protein + UDP N acetyl D glucosamine ⇌ acyl carrier protein + UDP 3 O 3 hydroxytetradecanoyl N acetylglucosamine in the cytosol. UDP N acetylglucosamine acyltransferase (EC 2.3.1.129), encoded by SO1641.
- acyl carrier protein + ATP + Fatty acid Iso C140 → AMP + Iso C140 ACP + Diphosphate in the cytosol. acyl acyl carrier protein synthetase n C140 (EC 6.2.1.20), encoded by SO0194.
- 0.13 Iso C170 ACP + 0.07 Iso C130 ACP + 0.12 Iso C140 ACP + 0.33 iso C150 ACP + 0.15 Iso C160 ACP + sn Glycerol 3 phosphate + 0.38 Hexadecenoyl ACP n C161ACP + 0.03 heptadecanoyl ACP n C170ACP + 0.25 heptadecenoyl ACP C171ACP + 0.02 Octadecanoyl ACP n C180ACP + 0.25 Octadecenoyl ACP n C181ACP + 0.13 Palmitoyl ACP n C160ACP + 0.02 pentadecanoyl ACP n C150ACP + 0.12 pentadecenoyl ACP C151ACP → 1 2 Diacyl sn glycerol 3 phosphate + 2 acyl carrier protein in the cytosol. Phosphatidic acid synthase S oneidensis, encoded by SO4602 and SO0567.
- 1 2 Diacyl sn glycerol 3 phosphate + CTP + H ⇌ CDPdiacylglycerol + Diphosphate in the cytosol. phosphatidate cytidylyltransferase (EC 2.7.7.41), encoded by SO1634.
- CDPdiacylglycerol + sn Glycerol 3 phosphate ⇌ CMP + H + Phosphatidylglycerophosphate in the cytosol. CDPdiacylglycerolsn glycerol 3 phosphate 3 phosphatidyltransferase, encoded by SO1862.
- H2O + Phosphatidylglycerophosphate → Phosphatidylglycerol + Phosphate in the cytosol. Phosphatidylglycerophosphate phosphohydrolase (EC 3.1.3.27), encoded by SO3463 or SO4335.
- H2O + Phosphatidylglycerol → acyl glycerophosphoglycerol + 0.06 Fatty acid Iso C140 + 0.065 Fatty acid Iso C170 + 0.035 Iso C130 + 0.165 Fatty acid Iso C150 + 0.075 Fatty acid iso C160 + H + 0.065 hexadecanoate n C160 + 0.19 hexadecenoate n C161 + 0.015 heptadecanoate n C170 + 0.125 heptadecenoate n C171 + 0.01 octadecanoate n C180 + 0.125 octadecenoate n C181 + 0.06 pentadecenoate n C151 + 0.01 pentadecanoate n C150 in the cytosol. Phospholipase PG S oneidensis, encoded by SO4525 or SO2836.
- acyl carrier protein + ATP + Fatty acid Iso C170 → AMP + Iso C170 ACP + Diphosphate in the cytosol. acyl acyl carrier protein synthetase n C170 (EC 6.2.1.20), encoded by SO0194.
- acyl carrier protein + ATP + Iso C130 → AMP + Iso C130 ACP + Diphosphate in the cytosol. acyl acyl carrier protein synthetase n C130 (EC 6.2.1.20), encoded by SO0194.
- acyl carrier protein + ATP + Fatty acid Iso C150 → AMP + iso C150 ACP + Diphosphate in the cytosol. acyl acyl carrier protein synthetase n C150 (EC 6.2.1.20), encoded by SO0194.
- acyl carrier protein + ATP + Fatty acid iso C160 → AMP + Iso C160 ACP + Diphosphate in the cytosol. acyl acyl carrier protein synthetase n C160 (EC 6.2.1.20), encoded by SO0194.
- acyl carrier protein + ATP + hexadecanoate n C160 → AMP + Palmitoyl ACP n C160ACP + Diphosphate in the cytosol. acyl acyl carrier protein synthetase n C160 (EC 6.2.1.20), encoded by SO0194.
- acyl carrier protein + ATP + hexadecenoate n C161 → AMP + Hexadecenoyl ACP n C161ACP + Diphosphate in the cytosol. acyl acyl carrier protein synthetase n C161 (EC 6.2.1.20), encoded by SO0194.
- acyl carrier protein + ATP + heptadecanoate n C170 → AMP + heptadecanoyl ACP n C170ACP + Diphosphate in the cytosol. acyl acyl carrier protein synthetase n C170 (EC 6.2.1.20), encoded by SO0194.
- acyl carrier protein + ATP + heptadecenoate n C171 → AMP + heptadecenoyl ACP C171ACP + Diphosphate in the cytosol. acyl acyl carrier protein synthetase n C171 (EC 6.2.1.20), encoded by SO0194.
- acyl carrier protein + ATP + octadecanoate n C180 → AMP + Octadecanoyl ACP n C180ACP + Diphosphate in the cytosol. acyl acyl carrier protein synthetase n C180 (EC 6.2.1.20), encoded by SO0194.
- acyl carrier protein + ATP + octadecenoate n C181 → AMP + Octadecenoyl ACP n C181ACP + Diphosphate in the cytosol. acyl acyl carrier protein synthetase n C181 (EC 6.2.1.20), encoded by SO0194.
- acyl carrier protein + ATP + pentadecenoate n C151 → AMP + pentadecenoyl ACP C151ACP + Diphosphate in the cytosol. acyl acyl carrier protein synthetase n C151 (EC 6.2.1.20), encoded by SO0194.
- acyl carrier protein + ATP + pentadecanoate n C150 → AMP + pentadecanoyl ACP n C150ACP + Diphosphate in the cytosol. acyl acyl carrier protein synthetase n C150 (EC 6.2.1.20), encoded by SO0194.
- CDPdiacylglycerol + L Serine ⇌ CMP + H + Phosphatidylserine in the cytosol. CDPdiacylglycerol serine O phosphatidyltransferase (EC 2.7.8.8), encoded by SO2390 or SO3575.
- H + Phosphatidylserine → CO2 + Phosphatidylethanolamine in the cytosol. Phosphatidylserine decarboxylase (EC 4.1.1.65), encoded by SO0590.
- H2O + Phosphatidylethanolamine → acyl glycerophosphoethanolamine + 0.06 Fatty acid Iso C140 + 0.065 Fatty acid Iso C170 + 0.035 Iso C130 + 0.165 Fatty acid Iso C150 + 0.075 Fatty acid iso C160 + H + 0.065 hexadecanoate n C160 + 0.19 hexadecenoate n C161 + 0.015 heptadecanoate n C170 + 0.125 heptadecenoate n C171 + 0.01 octadecanoate n C180 + 0.125 octadecenoate n C181 + 0.06 pentadecenoate n C151 + 0.01 pentadecanoate n C150 in the cytosol. Phospholipase PE S oneidensis, encoded by SO4525 or SO2836.
- 1 2 Diacyl sn glycerol 3 phosphate + H2O → 1 2 Diacylglycerol + Phosphate in the cytosol. phosphatidic acid phosphatase, no gene assigned.
- 1 2 Diacylglycerol + ATP → 1 2 Diacyl sn glycerol 3 phosphate + ADP + H in the cytosol. diacylglycerol kinase (EC 2.7.1.107), encoded by SO2203.
- H2O + UDP 3 O 3 hydroxytetradecanoyl N acetylglucosamine → Acetate + UDP 3 O 3 hydroxytetradecanoyl D glucosamine in the cytosol. UDP 3 0 acyl N acetylglucosamine deacetylase (EC 3.5.1.108), encoded by SO4214.
- 3R 3 Hydroxytetradecanoyl acyl carrier protein + UDP 3 O 3 hydroxytetradecanoyl D glucosamine → acyl carrier protein + H + UDP 2 3 bis 3 hydroxytetradecanoyl glucosamine in the cytosol. UDP 3 O 3 hydroxymyristoyl glucosamine acyltransferase (EC 2.3.1.191), encoded by SO1639.
- 2 3 Bis 3 hydroxytetradecanoyl beta D glucosaminyl 1 phosphate + UDP 2 3 bis 3 hydroxytetradecanoyl glucosamine → H + Lipid A Disaccharide + UDP in the cytosol. Lipid A disaccaride synthase (EC 2.4.1.182), encoded by SO1642.
- ATP + Lipid A Disaccharide → ADP + H + 2 3 Bis 3 hydroxytetradecanoyl D glucosaminyl 1 6 beta D 2 3 bis 3 hydroxytetradecanoyl beta D glucosaminyl 1 phosphate in the cytosol. Tetraacyldisaccharide 4 kinase (EC 2.7.1.130), encoded by SO2801.
- CMP 8 amino 3 8 dideoxy D manno oct 2 ulosonic acid + 2 3 Bis 3 hydroxytetradecanoyl D glucosaminyl 1 6 beta D 2 3 bis 3 hydroxytetradecanoyl beta D glucosaminyl 1 phosphate → CMP + H + Kdo8N lipid IV A in the cytosol. 8 amino 3 8 dideoxy D manno octulosonic acid transferase, encoded by SO4676.
- Dodecanoyl ACP n C120ACP + Kdo8N lipid IV A → acyl carrier protein + Kdo8N lipid IV A with laurate in the cytosol. Endotoxin Synthesis lauroyl transferase, encoded by SO3746.
- Kdo8N lipid IV A with laurate + Myristoyl ACP n C140ACP → acyl carrier protein + Kdo8N lipid A in the cytosol. Endotoxin Synthesis myristoyl transferase, encoded by SO2088.
- H2O + UDP 2 3 bis 3 hydroxytetradecanoyl glucosamine → 2 H + 2 3 Bis 3 hydroxytetradecanoyl beta D glucosaminyl 1 phosphate + UMP in the cytosol. UDP sugar hydrolase (EC 3.6.1.54), encoded by SO1789.
- Phosphoenolpyruvate + UDP N acetyl D glucosamine → Phosphate + UDP N acetyl 3 O 1 carboxyvinyl D glucosamine in the cytosol. UDP N acetylglucosamine 1 carboxyvinyltransferase (EC 2.5.1.7), encoded by SO3948.
- H + Nicotinamide adenine dinucleotide phosphate reduced + UDP N acetyl 3 O 1 carboxyvinyl D glucosamine → NADP+ + UDP N acetylmuramate in the cytosol. UDP N acetylenolpyruvoylglucosamine reductase (EC 1.1.1.158), encoded by SO0213.
- L Alanine + ATP + UDP N acetylmuramate → ADP + H + Phosphate + UDP N acetylmuramoyl L alanine in the cytosol. UDP N acetylmuramoyl L alanine synthetase (EC 6.3.2.8), encoded by SO4218.
- ATP + D Glutamate + UDP N acetylmuramoyl L alanine → ADP + H + Phosphate + UDP N acetylmuramoyl L alanyl D glutamate in the cytosol. UDP N acetylmuramoyl L alanyl D glutamate synthetase (EC 6.3.2.9), encoded by SO4221.
- meso 2 6 Diaminoheptanedioate + ATP + UDP N acetylmuramoyl L alanyl D glutamate → ADP + H + Phosphate + UDP N acetylmuramoyl L alanyl D gamma glutamyl meso 2 6 diaminopimelate in the cytosol. UDP N acetylmuramoyl L alanyl D glutamyl meso 2 6 diaminopimelate synthetase (EC 6.3.2.13), encoded by SO4224.
- dTTP + D Glucose 1 phosphate + H → dTDPglucose + Diphosphate in the cytosol. glucose 1 phosphate thymidylyltransferase (EC 2.7.7.24), encoded by SO3186.
- dTDPglucose → dTDP 4 dehydro 6 deoxy D glucose + H2O in the cytosol. dTDPglucose 4 6 dehydratase (EC 4.2.1.46), encoded by SO3188 or SO3167.
- dTDP 4 dehydro 6 deoxy D glucose ⇌ dTDP 4 dehydro 6 deoxy L mannose in the cytosol. dTDP 4 dehydrorhamnose 3 5 epimerase (EC 5.1.3.13), encoded by SO3160.
- dTDP 6 deoxy L mannose + NADP+ ⇌ dTDP 4 dehydro 6 deoxy L mannose + H + Nicotinamide adenine dinucleotide phosphate reduced in the cytosol. dTDP 4 dehydrorhamnose reductase (EC 1.1.1.133), encoded by SO1653.
- D Fructose 6 phosphate + L Glutamine → D Glucosamine 6 phosphate + L Glutamate in the cytosol. glutamine fructose 6 phosphate transaminase (EC 2.6.1.16), encoded by SO4741.
- D Glucosamine 1 phosphate ⇌ D Glucosamine 6 phosphate in the cytosol. phosphoglucosamine mutase (EC 5.4.2.10), encoded by SO1199.
- CMP 3 deoxy D manno octulosonate + L Glutamate + NAD+ → 2 Oxoglutarate + CMP 8 amino 3 8 dideoxy D manno oct 2 ulosonic acid + H + Nicotinamide adenine dinucleotide reduced in the cytosol. CMP 8 amino 3 8 dideoxy D manno oct 2 ulosonic acid synthase, no gene assigned.
- D Glutamate ⇌ L Glutamate in the cytosol. glutamate racemase (EC 5.1.1.3), encoded by SO0207.
- sn Glycero 3 phosphoethanolamine + H2O → Ethanolamine + sn Glycerol 3 phosphate + H in the cytosol. Glycerophosphodiester phosphodiesterase Glycerophosphoethanolamine (EC 3.1.4.46), encoded by SO0587.
- Glycerophosphoglycerol + H2O → Glycerol + sn Glycerol 3 phosphate + H in the cytosol. Glycerophosphodiester phosphodiesterase Glycerophosphoglycerol (EC 3.1.4.46), encoded by SO0587.
- D Arabinose 5 phosphate + H2O + Phosphoenolpyruvate → 3 Deoxy D manno octulosonate 8 phosphate + Phosphate in the cytosol. 2 dehydro 3 deoxy phosphooctonate aldolase (EC 4.1.2.16), encoded by SO3827.
- H2O + 3 Deoxy D manno octulosonate 8 phosphate → 3 Deoxy D manno 2 octulosonate + Phosphate in the cytosol. 3 deoxy manno octulosonate 8 phosphatase (EC 3.1.3.45), encoded by SO3957.
- CTP + 3 Deoxy D manno 2 octulosonate → CMP 3 deoxy D manno octulosonate + Diphosphate in the cytosol. 3 deoxy manno octulosonate cytidylyltransferase (EC 2.7.7.38), encoded by SO2478.
- H2O + 1D myo Inositol 1 phosphate → myo Inositol + Phosphate in the cytosol. myo inositol 1 phosphatase (EC 3.1.3.25), encoded by SO2260.
- Sedoheptulose 7 phosphate ⇌ D Glycero D manno heptose 7 phosphate in the cytosol. sedoheptulose 7 phosphate isomerase (EC 5.3.1.28), encoded by SO0298.
- ATP + D Glycero D manno heptose 7 phosphate → ADP + D Glycero D manno heptose 1 7 bisphosphate + H in the cytosol. D glycero D manno heptose 7 phosphate kinase, encoded by SO3745.
- D Glycero D manno heptose 1 7 bisphosphate + H2O → D Glycero D manno heptose 1 phosphate + Phosphate in the cytosol. D glycero D manno heptose 1 7 bisphosphate phosphatase, encoded by SO2851.
- ATP + D Glycero D manno heptose 1 phosphate + H → ADP D glycero D manno heptose + Diphosphate in the cytosol. D glycero D manno hepose 1 phosphate adenyltransferase (EC 2.7.7.70), encoded by SO3745.
- H2O + 2 NAD+ + UDPglucose ⇌ 3 H + 2 Nicotinamide adenine dinucleotide reduced + UDP D glucuronate in the cytosol. UDPglucose 6 dehydrogenase (EC 1.1.1.22), encoded by SO4687.